4-bromodiphenyl ether
Rattus norvegicus, Comparative Toxicogenomics Database, MeSH C000626479

4-bromodiphenyl ether results in increased expression of mRNA:
- Edn1, Egln3, Eno2, Fxyd2, Hk2, P4ha1, Slc2a1, Vegfa (PMID 33582287)
- Cyp11b1, Cyp11b2, Cyp21a1, Nr5a1, Scarb1, Star (PMID 31423765)

4-bromodiphenyl ether results in increased expression of protein:
- Cyp11b1, Cyp11b2, Cyp21a1, Nr5a1, Ppargc1a, Scarb1, Star (PMID 31423765)
- Bax, Becn1, Egln3, P4ha1 (PMID 33582287)

4-bromodiphenyl ether results in decreased expression of mRNA:
- Asns, Ass1, Cyp11a1, Cyp17a1, Ddc, Hsd17b3, Hsd3b1, Pigc (PMID 33582287)

4-bromodiphenyl ether results in decreased expression of protein:
- Bcl2, Cyp11a1, Cyp17a1, Hsd17b3, Hsd3b1, Sqstm1 (PMID 33582287)

4-bromodiphenyl ether results in increased phosphorylation of protein:
- Creb1 (PMID 31423765)

Effects on cell and tissue processes:
- 4-bromodiphenyl ether results in increased aldosterone secretion, in Serum (PMID 31423765)
- 4-bromodiphenyl ether results in increased corticosterone secretion, in Serum (PMID 31423765)
- 4-bromodiphenyl ether results in decreased Leydig cell differentiation, in Fetus, Leydig Cells (PMID 33582287)
- 4-bromodiphenyl ether results in decreased testosterone biosynthetic process, in Serum (PMID 33582287)
- [4-bromodiphenyl ether results in decreased testosterone biosynthetic process] which results in decreased abundance of Testosterone, in Serum (PMID 33582287)
